Nuclear RNA decay

Organism: Homo sapiens
Source: Reactome R-HSA-9930044; GO: RNA catabolic process (GO:0006401)

In addition to protein coding mRNAs and stable RNAs such as rRNAs, tRNAs, snoRNAs, and snRNAs, the human genome is pervasively transcribed (Clark et al. 2011) to yield other non-coding RNAs such as enhancer transcripts, promoter upstream transcripts (PROMPTs, Preker et al. 2008), long non-coding RNAs (lncRNAs), and apparently non-functional transcripts (reviewed in Ogami and Suzuki 2021). In addition, processing intermediates and abortive transcripts are produced during transcription of mRNAs and stable RNAs.
In the nucleus, pervasive unstable transcripts are degraded by nucleases such as the RNA exosome complex (a 3'-5' exonuclease), XRN2 (a 5'-3' exonuclease), and DXO (a 5'-3' exonuclease and a decapping enzyme) (reviewed in Wolin and Maquat 2019, Rambout and Maquat 2024).
RNA substrates are directed to the RNA exosome by the nuclear exosome targeting (NEXT) complex, the poly(A) tail exosome targeting (PAXT) connection, and the Trf4/5-Air1/2-Mtr4 polyadenylation (TRAMP) complex. This sorting is crucial to the removal of malformed transcripts and misassembled RNA-protein complexes (reviewed in Wolin and Maquat 2019, Garland and Jensen 2024).
Through ZC3H18 or ZC3H4, the NEXT complex (RBM7:ZCCHC8:MTREX) binds capped nonpolyadenylated RNAs (Wu et al. 2020), such as abortive transcripts from RNA polymerase II, recruits the RNA exosome, then the MTREX (MTR4, SKIV2L2) subunit of NEXT unwinds the RNA for introduction into the barrel-shaped RNA exosome (Lubas et al. 2011, Andersen et al. 2013). The PAXT connection (ZFC3H1:MTREX) targets more mature, capped and polyadenylated transcripts (Meola et al. 2016, Wu et al. 2020), and the nucleolar TRAMP complex (MTREX:TENT4A,B:ZCCHC7) targets processing products of rRNA maturation (Sudo et al. 2016).
The 5'-3' exonuclease XRN2 is active on RNAs that possess a 5' monophosphate group (inferred from the yeast homolog in Stevens and Poole 1995), but is blocked by a 5' triphosphate or cap structure (reviewed in Miki and Großhans 2013, Nagarajan et al. 2013). Substrates of XRN2 include decapped RNAs and the 3' cleavage products of RNA polymerase II transcripts (reviewed in Miki and Großhans 2013, Nagarajan et al. 2013).
The decapping 5'-3 exonuclease DXO can both remove 5' triphosphate or caps (especially unmethylated caps) and exonucleolytically hydrolyze RNAs (Jiao et al. 2013, Doamekpor et al. 2020). DXO is also active on nicotinamide adenine dinucleotide (NAD) cap on RNAs (Jiao et al. 2017) and other "metabolic caps" (several activities and references can be added here, see below). The exonuclease activity of DXO is distributive, while that for XRN2 is processive.
The human TRAMP complex is found in a complex with the RNA exosome in the nucleolus where it directs the 5' external transcribed sequence that is cleaved from the 47S pre-rRNA during production of the 45S pre-rRNA (Lubas et al. 2011, Sudo et al. 2016).
Evidence (PubMed): 27434818, 23517755, 34948199, 32075771, 24270879, 39366352, 28283058, 19056938, 23523372, 31777937, 38637632, 23863139, 21765801, 21855801, 7608167

Part of: Metabolism of RNA

Steps, following the curated links (steps without a link are placed after those that make their inputs):

Reaction 1: The NEXT complex binds ZC3H4:WDR82:CBCA:m7GpppN-RNA
Reaction: NEXT homodimer + ZC3H4:WDR82:CBCA:m7GpppN-RNA => NEXT:ZC3H4:CBCA:m7GpppN-RNA + WDR82
Compartment: nucleoplasm
The ZC3H4:WDR82 complex (Austenaa et al. 2021, Estell et al. 2023) binds capped RNAs via an interaction between ZC3H4 and SRRT (ARS2) of the CBCA complex (CBP80:CBP20:ARS2, also called NCBP1:NCBP2:SRRT) at the 5' cap of the RNA (Rouvière et al. 2023, Estell et al. 2023). ZC3H4 also binds a homodimer of the NEXT complex (RBM7:ZCCHC8:MTREX, MTREX is also known as SKIV2L2 and MTR4) (Puno and Lima 2022, Gerlach et al. 2022), which interacts with the RNA exosome to degrade RNA (Rouvière et al. 2023, Estell et al. 2023).
ZC3H4 appears to target capped RNAs produced from transcripts that are terminated by the Terminator complex (ZC3H4:WDR82:SRRT) (Estell et al. 2023, reviewed in Rambout and Maquat 2024). Transcripts regulated by ZC3H4 include inefficiently spliced non-coding RNAs (Austemaa et al. 2021), antisense RNAs (Estell et al. 2021), and transcripts from enhancers (Estell et al. 2021). Substrate RNAs of NEXT are generally not polyadenylated, do not have polyadenylation sequences (Wu et al. 2020), and include promoter upstream transcripts (PROMPTS) and enhancer RNAs (eRNAs) (Lubas et al. 2015).
Where:
  NEXT homodimer = complex of 2 NEXT complex
  NEXT complex = complex of ZCCHC8, MTR4 (MTREX), RBM7
  ZC3H4:WDR82:CBCA:m7GpppN-RNA = complex of ZC3H4:WDR82, CBCA complex, capped RNA
  ZC3H4:WDR82 = complex of ZC3H4, WDR82
  CBCA complex = complex of SRRT, NCBP2, NCBP1
  NEXT:ZC3H4:CBCA:m7GpppN-RNA = complex of ZC3H4, NEXT homodimer, CBCA:m7GpppN-RNA
  CBCA:m7GpppN-RNA = complex of CBCA complex, capped RNA
Evidence (PubMed): 25578728, 33913806, 35688157, 32075771, 33767452, 37329882, 35688134, 38637632, 37329883
Leads to: step 2

Reaction 2: NEXT:ZC3H4:CBCA:m7GpppN-RNA binds the RNA exosome
Reaction: RNA exosome + NEXT:ZC3H4:CBCA:m7GpppN-RNA => RNA exosome:NEXT:ZC3H4:CBCA:m7GpppN-RNA
Compartment: nucleoplasm
The EXOSC10 (RRP6, PM/Scl-100) subunit of the RNA exosome interacts with the MTREX (MTR4, SKIV2L2) subunit of the NEXT complex (Schilders et al. 2007). The NEXT complex interacts with both ZC3H4 and the RNA exosome (Rouvière et al. 2023, Estell et al. 2023). The interaction of the RNA exosome with the MTREX subunit of the NEXT complex is stoichiometric, however, interaction with other subunits of the NEXT complex is substoichiometric (Andersen et al. 2013).
Where:
  RNA exosome = complex of EXOSC10:C1D:MPHOSPH6, DIS3, Exosome core complex
  EXOSC10:C1D:MPHOSPH6 = complex of EXOSC10, C1D, MPHOSPH6
  Exosome core complex = complex of EXOSC4, EXOSC6, EXOSC2, EXOSC9, EXOSC7, EXOSC3, EXOSC8(2-276), EXOSC1, EXOSC5
  RNA exosome:NEXT:ZC3H4:CBCA:m7GpppN-RNA = complex of RNA exosome, ZC3H4, NEXT homodimer, CBCA:m7GpppN-RNA
Evidence (PubMed): 17412707, 37329882, 24270879, 37329883
Leads to: step 3

Reaction 3: The RNA exosome in RNA exosome:NEXT:ZC3H4:WDR82:CBCA:capped RNA hydrolyzes capped RNA
Reaction: RNA exosome:NEXT:ZC3H4:CBCA:m7GpppN-RNA => RNA exosome + ZC3H4 + NEXT homodimer + CBCA complex
Compartment: nucleoplasm
The NEXT complex is bound to the RNA cap via ZC3H4. The MTREX (MTR4, SKIV2L2) subunit of the NEXT complex recruits the RNA exosome (Lubas et al. 2011, Andersen et al. 2013) to hydrolyze substrate RNA by 3'-5' exonuclease activities of the DIS3 and EXOSC10 subunits of the RNA exosome (Liu et al. 2006, Januszyk et al. 2011, Weick et al. 2018, reviewed in Schmid and Jensen 2019, Ogami and Suzuki 2021). The RNA exosome degrades pervasive intergenic transcripts after the transcripts have dissociated from chromatin (Agostini et al. 2021).
Evidence (PubMed): 21705430, 29906447, 33952325, 24270879, 17174896, 21855801

Reaction 4: The NEXT complex and ZC3H18 bind CBCA:m7GpppN-RNA
Reaction: NEXT homodimer + CBCA:m7GpppN-RNA + ZC3H18 => NEXT:ZC3H18:CBCA:m7GpppN-RNA
Compartment: nucleoplasm
The CBCA complex (CBP80:CBP20:ARS2, also called NCBP1:NCBP2:SRRT) is bound to the m7GpppN cap of an RNA. ZC3H18 interacts with the SRRT (ARS2) subunit of the CBCA complex (Winczura et al. 2018, Polák et al. 2023) and the NEXT complex (RBM7:ZCCHC8:MTREX) (Lubas et al. 2011, Winczura et al. 2018) to form the CBCN complex (Andersen et al. 2013). The NEXT complex binds lower amounts of RNA exosome components than CBCA components suggesting that some portion of the CBCN complex is not bound to the RNA exosome (Andersen et al. 2013).
The NEXT complex binds ZC3H18 as a homodimer and all subunits of the NEXT complex participate in interaction with RNA (Puno and Lima 2022, Gerlach et al. 2022). Substrate RNAs of NEXT are generally not polyadenylated, do not have polyadenylation sequences (Wu et al. 2020), and include promoter upstream transcripts (PROMPTS) and enhancer RNAs (eRNAs) (Lubas et al. 2015). ZC3H18 is believed to initiate degradation of RNAs that are produced from paused transcripts released from transcription complexes by the endonucleolytic activity of the Integrator complex (reviewed in Rambout and Maquat 2024). ZC3H18, which interacts with the NEXT complex, and ZC3H1, which interacts with the PAXT connection, compete for binding to the same site on SRRT (ARS2) (Polák et al. 2023). The PAXT connection may thus compete with the NEXT complex for substrate RNAs and may act as a fail-safe system for RNAs that escape targeting by NEXT (Wu et al. 2020)
Where:
  NEXT:ZC3H18:CBCA:m7GpppN-RNA = complex of NEXT homodimer, CBCA:m7GpppN-RNA, ZC3H18
Evidence (PubMed): 25578728, 29298432, 35688157, 32075771, 24270879, 37889751, 35688134, 38637632, 21855801
Leads to: step 5

Reaction 5: NEXT:ZC3H18:CBCA:m7GpppN-RNA binds the RNA exosome
Reaction: RNA exosome + NEXT:ZC3H18:CBCA:m7GpppN-RNA => RNA exosome:NEXT:ZC3H18:CBCA:m7GpppN-RNA
Compartment: nucleoplasm
The EXOSC10 (RRP6, PM/Scl-100) subunit of the RNA exosome interacts with the MTREX (MTR4, SKIV2L2) subunit of the NEXT complex (Schilders et al. 2007, Lubas et al. 2011). The interaction of the RNA exosome with the MTREX subunit of the NEXT complex is stoichiometric. However, interaction with other subunits of the NEXT complex is substoichiometric (Andersen et al. 2013).
Where:
  RNA exosome:NEXT:ZC3H18:CBCA:m7GpppN-RNA = complex of RNA exosome, NEXT homodimer, CBCA:m7GpppN-RNA, ZC3H18
Evidence (PubMed): 17412707, 24270879, 21855801
Leads to: step 6

Reaction 6: The RNA exosome in RNA exosome:NEXT:ZC3H18:CBCA:m7GpppN-RNA hydrolyzes RNA
Reaction: RNA exosome:NEXT:ZC3H18:CBCA:m7GpppN-RNA => RNA exosome + NEXT homodimer + CBCA complex + ZC3H18
Compartment: nucleoplasm
Catalysed by: RNA exosome:NEXT:ZC3H18:CBCA:m7GpppN-RNA, 3'-5'-RNA exonuclease activity (active unit: DIS3, EXOSC10) (EC 3.1.13)
The NEXT complex is bound to the RNA cap via ZC3H18. The MTREX (MTR4, SKIV2L2) subunit of the NEXT complex recruits the RNA exosome (Lubas et al. 2011, Andersen et al. 2013) to hydrolyze substrate RNA by 3'-5' exonuclease activities of the DIS3 and EXOSC10 subunits of the RNA exosome (Liu et al. 2006, Januszyk et al. 2011, Weick et al. 2018, reviewed in Schmid and Jensen 2019, Ogami and Suzuki 2021). The RNA exosome degrades pervasive intergenic transcripts after the transcripts have dissociated from chromatin (Agostini et al. 2021).
Evidence (PubMed): 31811632, 21705430, 29906447, 34948199, 33952325, 24270879, 17174896, 21855801

Reaction 7: The PAXT connection (ZFC3H1:MTREX, ZFC3H1:MTR4), RBM26, RBM27, PAPOLG, YTHDC1, and YTHDC2 bind CBCA:polyadenylated m7GpppN-RNA:PABPN1
Reaction: RBM26 + YTHDC2 + PAPOLG + CBCA:ZFC3H1:polyadenylated m7GpppN-RNA:PABPN1 + YTHDC1 + MTR4 (MTREX) + RBM27 + ZC3H3 => PAXT:PAPOLG:RBM26:RBM27:ZC3H3:YTHDC1:YTHDC2:CBCA:polyadenylated m7GpppN-RNA:PABPN1
Compartment: nucleoplasm
During RNA transcription, ZFC3H1 binds the first exon and first intron of nascent RNAs (Fan et al. 2024). On short RNAs with few exons (Fan et al. 2024) ZFC3H1 then binds MTREX (MTR4, SKIV2L2), forming the PAXT connection: ZFC3H1:MTREX (Meola et al. 2016, Fan et al. 2024). ZFC3H1 of the PAXT connection binds ARS2 (SRRT) of the cap binding complex CBCA (Meola et al. 2016, Polak et al. 2023) and the binding is mostly RNA-sensitive (Meola et al. 2016). ZFC3H1 also interacts with PABPN1 bound to the polyadenylate tail of the RNA, thus PAXT is targeted to capped, polyadenylated RNAs (Meola et al. 2016). ZFC3H1 of PAXT and ZC3H18 associated with the NEXT complex compete for binding to the ARS2 (SRRT) subunit of the CBCA complex (Polak et al. 2023), determining whether the RNA will be degraded by the PAXT-dependent pathway or the NEXT-dependent pathway.
ZC3H3 directly interacts with the PAXT connection independently of RNA. (Silla et al. 2020). Both RBM27 and its paralog RBM26 are present in the larger PAXT:PARN2:ZC3H3 complex and participate in PAXT-dependent RNA decay (Silla et al. 2020, Contreras et al. 2023). The polyadenylate polymerase PAPOLG (PAPgamma) interacts with ZFC3H1 of the PAXT connection and appears to participate in 3' polyadenylation of promoter upstream transcripts (PROMPTs) (Contreras et al. 2023). As judged by coimmunoprecipitation, the 6-methyladenosine readers YTHDC1 and YTHDC2 also associate with ZFC3H1 (Contreras et al. 2023). The overall subunit composition of the larger PAXT complex resembles the MTREC complex of yeast (Contreras et al. 2023).
Where:
  CBCA:ZFC3H1:polyadenylated m7GpppN-RNA:PABPN1 = complex of PABPN1, ZFC3H1, 3'-polyadenylated m7GpppN-RNA, CBCA complex
  PAXT:PAPOLG:RBM26:RBM27:ZC3H3:YTHDC1:YTHDC2:CBCA:polyadenylated m7GpppN-RNA:PABPN1 = complex of RBM26, YTHDC2, PAPOLG, CBCA:polyadenylated m7GpppN-RNA:PABPN1, YTHDC1, ZFC3H1:MTR4, RBM27, ZC3H3
  CBCA:polyadenylated m7GpppN-RNA:PABPN1 = complex of PABPN1, 3'-polyadenylated m7GpppN-RNA, CBCA complex
  ZFC3H1:MTR4 = complex of MTR4 (MTREX), ZFC3H1
Evidence (PubMed): 39461342, 27871484, 37875486, 31950173, 37889751
Leads to: step 8

Reaction 8: MTREX (MTR4, SKIV2L2) in PAXT:RBM26:RBM27:ZC3H3:YTHDC1:YTHDC2:CBCA:polyadenylated m7GpppN-RNA:PABPN1 binds the RNA exosome
Reaction: RNA exosome + PAXT:PAPOLG:RBM26:RBM27:ZC3H3:YTHDC1:YTHDC2:CBCA:polyadenylated m7GpppN-RNA:PABPN1 => PAXT:PAPOLG:RBM26:RBM27:ZC3H3:YTHDC1:YTHDC2:CBCA:polyadenylated m7GpppN-RNA:PAPBN1:RNA exosome
Compartment: nucleoplasm
The EXOSC10 (RRP6, PM/Scl-100) subunit of the RNA exosome associates with the MTREX (MTR4, SKIV2L2) subunit of the PAXT connection (Schilders et al. 2007, Meola et al. 2016, Silla et al. 2020), which initiates the degradation of the PAXT-associated RNA (Fan et al. 2024). The interactions of the PAXT complex and the NEXT complex with the RNA exosome are mutually exclusive (Meola et al. 2016). The NEXT complex targets nascent unpolyadenylated RNAs while the PAXT connection targets more mature polyadenylated RNAs (Meola et al. 2016, Wu et al. 2020).
Where:
  PAXT:PAPOLG:RBM26:RBM27:ZC3H3:YTHDC1:YTHDC2:CBCA:polyadenylated m7GpppN-RNA:PAPBN1:RNA exosome = complex of RNA exosome, PAXT:PAPOLG:RBM26:RBM27:ZC3H3:YTHDC1:YTHDC2:CBCA:polyadenylated m7GpppN-RNA:PABPN1
Evidence (PubMed): 39461342, 27871484, 31950173, 17412707, 32075771
Leads to: step 9

Reaction 9: RNA exosome in PAXT:PAPOLG:TENT4A,B:ZC3H3:CBCA:polyadenylated m7GpppN-RNA:PABPN1 hydrolyzes RNA
Reaction: PAXT:PAPOLG:RBM26:RBM27:ZC3H3:YTHDC1:YTHDC2:CBCA:polyadenylated m7GpppN-RNA:PAPBN1:RNA exosome => RBM26 + YTHDC2 + PAPOLG + RNA exosome + YTHDC1 + ZFC3H1:MTR4 + RBM27 + CBCA complex + ZC3H3
Compartment: nucleoplasm
Catalysed by: PAXT:PAPOLG:RBM26:RBM27:ZC3H3:YTHDC1:YTHDC2:CBCA:polyadenylated m7GpppN-RNA:PAPBN1:RNA exosome, 3'-5'-RNA exonuclease activity (active unit: DIS3, EXOSC10) (EC 3.1.13)
The RNA exosome 3'-5' exonucleolytically hydrolyzes RNA (Liu et al. 2006, Januszyk et al. 2011, Weick et al. 2018). The PAXT connection recruits the RNA exosome to degrade polyadenylated RNAs (Meola et al. 2016). RNAs that are normally targeted by the NEXT complex can become targeted to the PAXT connection if they are polyadenylated (Wu et al. 2020, Wu et al. 2024).
Evidence (PubMed): 21705430, 39617768, 27871484, 29906447, 32075771, 17174896

Reaction 10: The TRAMP:RNA exosome oligoadenylates pre-rRNA 5' external transcribed spacer (5'ETS) fragment
Reaction: pre-rRNA 5'ETS fragment + ATP => oligoadenylated pre-rRNA 5'ETS fragment
Compartment: nucleolus
Catalysed by: TRAMP:RNA exosome, adenylyltransferase activity (active unit: TENT4A,B)
In the nucleolus, the TENT4A (PAPD7) or TENT4B (PAPD5) subunit of the TRAMP complex (MTREX:TENT4A,B:ZCCHC7) oligoadenylates an RNA substrate, the 5' external transcribed spacer (5'ETS) that has been cleaved from the 47S pre-rRNA (Lubas et al. 2011, Sudo et al. 2016).
Where:
  TRAMP:RNA exosome = complex of RNA exosome, TRAMP complex
  TRAMP complex = complex of TENT4A,B, MTREX, ZCCHC7
  TENT4A,B = any of TENT4A, TENT4B
Evidence (PubMed): 27434818, 21855801
Follows, from another pathway: 47S pre-rRNA is nucleolytically processed at A' (01,A1), site A0, and site 02 (site 6) to yield 45S pre-rRNA (in Major pathway of rRNA processing in the nucleolus and cytosol)
Leads to: step 11

Reaction 11: TRAMP:RNA exosome hydrolyzes oligoadenylated pre-rRNA 5' external transcribed spacer (5'ETS)
Inputs: oligoadenylated pre-rRNA 5'ETS fragment
Compartment: nucleolus
Catalysed by: TRAMP:RNA exosome, 3'-5'-RNA exonuclease activity (active unit: EXOSC10, DIS3) (EC 3.1.13)
After oligoadenylation by the TRAMP complex, the oligoadenylated 5' external transcribed sequence (5'ETS) cleaved from the 47S pre-rRNA is 3'-5' exonucleolytically hydrolyzed by the RNA exosome, which is bound to the TRAMP complex (Lubas et al. 2011, Sudo et al. 2016).
Evidence (PubMed): 27434818, 21855801

Reaction 12: DXO decaps NAD-capped RNA (NAD-RNA)
Reaction: NAD-RNA => NAD + uncapped RNA
Compartment: nucleoplasm
Catalysed by: DXO:Mg2+, phosphodiesterase decapping endonuclease activity
Metabolically capped RNAs contain nicotinamide adenine dinucleotide (NAD) groups or flavin adenine (FAD) groups at their 5' ends. DXO hydrolyzes NAD from the 5' ends of RNAs (an activity termed deNADding), yielding NAD+ and an uncapped, 5'-monophosphorylated RNA (inferred from the mouse homolog). DXO is then able to degrade the 5'-monophosphorylated RNA by 5'-3' exonucleolytic activity (inferred from the mouse homolog).
Metabolite caps also include dephospho-CoA (dpCoA), UDP-glucose, and others (Sharma et al. 2025, reviewed in Doamekpor et al. 2022). DXO can remove NAD (deNADding), FAD (deFADding), dpCoA (deCoAping), and UDP-glucose caps (Doamekpor et al. 2020). Separately, Nudix enzymes and XRNs can also have deNADding and/or deFADding activities (Grudzien-Nogalska et al. 2019, Sharma et al. 2020, Sharma et al. 2022).
Where:
  DXO:Mg2+ = complex of DXO, 2 Mg2+
Evidence (PubMed): 35904778, 32432673, 31101919, 35173156, 32374864, 40467769, 35750211
Leads to: step 14

Reaction 13: DXO decaps incompletely capped RNA (GpppN-RNA)
Reaction: GpppN-RNA => GpppN + uncapped RNA
Compartment: nucleoplasm
Catalysed by: DXO:Mg2+, phosphodiesterase decapping endonuclease activity
DXO hydrolyzes the guanosine triphosphate cap (GpppN, cap0) of incompletely capped RNAs (inferred from the mouse homolog). DXO has weaker activity on 7-methylguanosine triphosphate caps (m7-GpppN, cap1) and trimethylguanosine triphosphate caps (m2,2,7-GpppN) (inferred from the mouse homolog). DXO can also hydrolyze 5' triphosphates of RNAs and 5'-3' exonucleolytically degrade RNAs (inferred from the mouse homolog)
Where:
  GpppN = 5'-(5'-triphosphoguanosine)-(purine-ribonucleotide)(3-) residue
Leads to: step 14

Reaction 14: DXO hydrolyzes uncapped RNA
Inputs: uncapped RNA
Compartment: nucleoplasm
Catalysed by: DXO:Mg2+, 5'-3' RNA exonuclease activity (EC 3.1.13)
DXO has distributive 5'-3' exoribonucleolytic activity on substrates possessing a 5' phosphate or a 5' hydroxyl group (inferred from mouse homologs). DXO initially releases a dinucleotide product with a 5' hydroxyl RNA, then subsequently releases single nucleotides (inferred from the mouse homolog).

Reaction 15: XRN2 5'-3' exonucleolytically hydrolyzes uncapped RNA
Inputs: uncapped RNA
Compartment: nucleoplasm
Catalysed by: XRN2, 5'-3' RNA exonuclease activity (EC 3.1.13)
XRN2 exonucleolytically cleaves 5' monophosphorylated RNAs (inferred from the yeast homolog Rat1 in Stevens and Poole 1995, reviewed in Aygun and Miki 2021) such as decapped RNAs (Brannan et al. 2012) and the 3' RNA products of cleavage during transcription termination by autocatalytic self-cleavage (West et al. 2004) and by the cleavage and polyadenylation (CPA) complex (Kaneko et al. 2007) and by the rixosome (Zhou et al. 2022). XRN2 also degrades intergenic transcripts that remain bound to chromatin (Agostini et al 2021).
Evidence (PubMed): 35355014, 22483619, 15565158, 34483148, 17639083, 33952325, 7608167

Participating genes (35): C1D, DIS3, DXO, EXOSC1, EXOSC10, EXOSC2, EXOSC3, EXOSC4, EXOSC5, EXOSC6, EXOSC7, EXOSC8, EXOSC9, MPHOSPH6, MTREX, NCBP1, NCBP2, PABPN1, PAPOLG, RBM26, RBM27, RBM7, SRRT, TENT4A, TENT4B, WDR82, XRN2, YTHDC1, YTHDC2, ZC3H18, ZC3H3, ZC3H4, ZCCHC7, ZCCHC8, ZFC3H1